Organism: Acinetobacter baumannii (strain SDF)

Sub-pathway: CTP from UDP
Step 2 of 2: CTP synthase, gene pyrG (ABSDF2034), UniProt B0VQI6, EC 6.3.4.2
  UTP + L-glutamine + ATP + H2O = CTP + L-glutamate + ADP + phosphate + 2 H(+) [RHEA:26426]
  L-glutamine + H2O = L-glutamate + NH4(+) [RHEA:15889]
  UTP + NH4(+) + ATP = CTP + ADP + phosphate + 2 H(+) [RHEA:16597]
  Regulation: Allosterically activated by GTP, when glutamine is the substrate; GTP has no effect on the reaction when ammonia is the substrate. The allosteric effector GTP functions by stabilizing the protein conformation that binds the tetrahedral intermediate(s) formed during glutamine hydrolysis. Inhibited by the product CTP, via allosteric rather than competitive inhibition.
  Evidence for the pathway: by sequence model

Pathway: CTP biosynthesis via de novo pathway (pyrimidine metabolism) in Acinetobacter baumannii (strain SDF).
